MNXR117177: plant seed peroxygenase

Reaction: an organic molecule (MNXM159039) + a hydroperoxy-fatty-acyl-[lipid] (MNXM730048) = 2 an alcohol (MNXM730846)
Not balanced or not checked.
Compounds:
- an organic molecule (MNXM159039; metacycM:RH-Group), H4*, charge 0, SMILES [H][*]([H])([H])[H]
- a hydroperoxy-fatty-acyl-[lipid] (MNXM730048; metacycM:A-LIPID-HYDROPEROXIDE), H4O2*, charge 0, SMILES [H]OO[*]([H])([H])[H]
- an alcohol (MNXM730846; metacycM:Alcohols), H4O*, charge 0, SMILES [H]O[*]([H])([H])[H]
EC numbers: 1.11.2.3 (plant seed peroxygenase)

The same reaction in each source database:
- MetaCyc RXN-11819: an organic molecule + an organic hydroperoxide => 2 an alcohol
